Organism: Streptomyces lavendulae

Member: Indigoidine synthase, gene bpsA, UniProt Q1MWN4, EC 4.3.3.9
  2 FMN + 2 L-glutamine + 2 ATP + O2 => indigoidine + 2 FMNH2 + 2 AMP + 2 diphosphate + 2 H2O [RHEA:81499] PMID:17237222
  FMN + L-glutamine + ATP => 3-amino-1,5-dihydropyridine-2,6-dione + FMNH2 + AMP + diphosphate [RHEA:81503] PMID:17237222
  2 3-amino-1,5-dihydropyridine-2,6-dione + O2 => indigoidine + 2 H2O [RHEA:81507] PMID:17237222
  Cofactors: pantetheine 4'-phosphate
  Evidence for the pathway: experimental (PMID:17237222)

Pathway: Pigment biosynthesis in Streptomyces lavendulae.
